# Neurexophilins
Organism: Homo sapiens
Source: HGNC, mainclass

Members (4):
- NXPH1, NXPH2, NXPH3, NXPH4